Source: MiMeDB, the Microbial Metabolites Database

Reactions (main precursor => main product)
Arachidonic acid => 12(S)-HPETE; enzyme: arachidonate 12-lipoxygenase; type: arachidonate 12-lipoxygenase; source VMH
Arachidonic acid => 12R-Hydroperoxyeicosatetraenoate; enzyme: arachidonate 12-lipoxygenase, 12R type; type: arachidonate 12-lipoxygenase r; source VMH
Arachidonic acid => 15S-Hydroperoxyeicosatetraenoate; enzyme: arachidonate 15-lipoxygenase; type: arachidonate 15-lipoxygenase; source VMH
Arachidonic acid => 5(S)-Hydroperoxyeicosatetraenoic acid; enzyme: arachidonate 5-lipoxygenase; type: arachidonate 5-lipoxygenase; source VMH
5(S)-Hydroperoxyeicosatetraenoic acid => Water; enzyme: arachidonate 5-lipoxygenase; type: arachidonate 5-lipoxygenase; source VMH
Leukotriene C4 => L-Glutamic acid; enzyme: gamma-glutamyltransferase 5; source VMH
L-Glutamic acid => Leukotriene F4; source VMH

Subsystem: Eicosanoid metabolism